Testosterone
Hemidactylus flaviviridis, Comparative Toxicogenomics Database, MeSH D013739

Interactions in context:
- FSHB protein results in increased chemical synthesis of Testosterone (PMID 17641291)
- Histamine affects the reaction [FSHB protein results in increased chemical synthesis of Testosterone] (PMID 17641291)
- Pyrilamine inhibits the reaction [Histamine affects the reaction [FSHB protein results in increased chemical synthesis of Testosterone]] (PMID 17641291)
